Organism: Bacillus cereus (strain AH187)

Sub-pathway: S-adenosyl-L-methionine from L-methionine
Step 1 of 1: S-adenosylmethionine synthase, gene metK (BCAH187_A4904), UniProt B7HSV6, EC 2.5.1.6
  L-methionine + ATP + H2O = S-adenosyl-L-methionine + phosphate + diphosphate [RHEA:21080]
  Cofactors: Mg(2+), K(+)
  Location: Cytoplasm
  Evidence for the pathway: by sequence model

Pathway: S-adenosyl-L-methionine biosynthesis (amino-acid biosynthesis) in Bacillus cereus (strain AH187).
